# Globoside SO3-Gb4Cer

SwissLipids class SLM:000758313.
Synonyms: SO3-3beta-D-GalNAc-(1->3)-alpha-D-Gal-(1->4)-beta-D-Gal-(1->4)-beta-D-Glc-(1<->1')-ceramide
Parent class: Globoside
Formula: C30H49N2O26SR2
SMILES: [C@H]([C@@H](*)O)(NC(=O)*)CO[C@@H]1O[C@@H]([C@@H](O[C@@H]2O[C@@H]([C@H](O[C@@H]3[C@@H]([C@@H](O[C@H]4[C@@H]([C@H]([C@@H](O)[C@H](O4)CO)OS(=O)(=O)[O-])NC(C)=O)[C@H]([C@H](O3)CO)O)O)[C@@H]([C@H]2O)O)CO)[C@@H]([C@H]1O)O)CO
ChEBI: CHEBI:141156
Subclasses: Globoside SO3-Gb4Cer (d18:0); Globoside SO3-Gb4Cer (d18:1(4E)); Globoside SO3-Gb4Cer (t18:0)